Kinetic measurements of one enzymatic reaction
Homo sapiens: N-acylneuraminate-9-phosphatase (EC 3.1.3.29), NANP (Q8TBE9). Source: Identification of the sequence encoding N-acetylneuraminate-9-phosphate phosphatase (PMID 16237198).
  forward direction
  values for wildtype polyHis tagged, pH 7.4, 37.0 °C: kcat/Km(Fructose 6-phosphate) 9 M^-1 s^-1
Homo sapiens: pseudouridine 5'-phosphatase (EC 3.1.3.96), PUDP (Q08623). Source: HDHD1, which is often deleted in X-linked ichthyosis, encodes a pseudouridine-5'-phosphatase (PMID 20722631).
  forward direction; tissue brain; cofactor Mg2+; recombinant; 30 °C; kcat/Km(Fructose 6-phosphate) 152 M^-1 s^-1, kcat 1.05 s^-1, concentration(Mg2+) 0.001 M, Km(Fructose 6-phosphate) 0.0069 M
Lactococcus lactis subsp. lactis: sugar-phosphatase (EC 3.1.3.23). Source: Purification and characterization of a small membrane-associated sugar phosphate phosphatase that is allosterically activated by HPr(Ser(P)) of the phosphotransferase system in Lactococcus lactis (PMID 7622485).
  forward direction
  forward direction; activated by HPr S46A
  forward direction; activated by HPr S46D
Lupinus luteus: acid phosphatase (EC 3.1.3.2). Source: Purification and characterization of acid phosphatase from yellow lupin (Lupinus luteus) seeds (PMID 9300805).
  forward direction; tissue seed; rate law Michaelis-Menten; recombinant; pH 5.4, 30 °C; Vmax/Km(Fructose 6-phosphate) 10.12 katal M^-1 g^-1, Vmax 0.01113 ± 0.0006 katal g^-1, Km(Fructose 6-phosphate) 0.0011 ± 0.00017 M
Mus musculus: Phosphoric monoester hydrolases (EC 3.1.3), Mdp1 (Q9D967). Source: MDP-1: A novel eukaryotic magnesium-dependent phosphatase (PMID 10889041).
  forward direction; cofactor Mg2+; rate law Michaelis-Menten; recombinant; pH 5.5, 37 °C; Vmax 14 s^-1, Km(Fructose 6-phosphate) 0.021 ± 0.005 M, concentration(Mg2+) 0.008 M

Reaction: H2O + Fructose 6-phosphate <-> Phosphate + Fructose (SABIO-RK)